RHEA:59528: N-terminal L-cysteinyl-[protein] + hexadecanoyl-CoA = N-terminal N-hexadecanoyl-L-cysteinyl-[protein] + CoA + H(+)

Left side:
- N-terminal L-cysteinyl-[protein]: GENERIC:12707; reactive part N-terminal L-cysteine residue (CHEBI:65250)
- hexadecanoyl-CoA [palmitoyl-CoA(4−)]: CHEBI:57379; formula C37H62N7O17P3S, charge -4; SMILES CCCCCCCCCCCCCCCC(=O)SCCNC(=O)CCNC(=O)[C@H](O)C(C)(C)COP(=O)([O-])OP(=O)([O-])OC[C@H]1O[C@@H](n2cnc3c(N)ncnc32)[C@H](O)[C@@H]1OP(=O)([O-])[O-]
Right side:
- N-terminal N-hexadecanoyl-L-cysteinyl-[protein]: GENERIC:15376; reactive part an N-hexadecanoyl-L-cysteine residue (CHEBI:143147)
- CoA [coenzyme A(4−)]: CHEBI:57287; formula C21H32N7O16P3S, charge -4; SMILES CC(C)(COP(=O)([O-])OP(=O)([O-])OC[C@H]1O[C@@H](n2cnc3c(N)ncnc32)[C@H](O)[C@@H]1OP(=O)([O-])[O-])[C@@H](O)C(=O)NCCC(=O)NCCS
- H(+) [hydron]: CHEBI:15378; formula H, charge 1; SMILES [H+]
Reaction SMILES (left to right): *C(=O)[C@@H]([NH3+])CS.CCCCCCCCCCCCCCCC(=O)SCCNC(=O)CCNC(=O)[C@H](O)C(C)(C)COP(=O)([O-])OP(=O)([O-])OC[C@H]1O[C@@H](N2C=NC3=C2N=CN=C3N)[C@H](O)[C@@H]1OP(=O)([O-])[O-]>>*C(=O)[C@H](CS)NC(=O)CCCCCCCCCCCCCCC.CC(C)(COP(=O)([O-])OP(=O)([O-])OC[C@H]1O[C@@H](N2C=NC3=C2N=CN=C3N)[C@H](O)[C@@H]1OP(=O)([O-])[O-])[C@@H](O)C(=O)NCCC(=O)NCCS.[H+]
Status: approved, chemically balanced.
General form of 1 reaction(s):
- N-terminal L-cysteinyl-[protein]-C-terminal glycyl cholesterol ester + hexadecanoyl-CoA = N-terminal N-hexadecanoyl-L-cysteinyl-[protein]-C-terminal glycyl cholesterol ester + CoA + H(+) (RHEA:59580)

Enzymes curated in Swiss-Prot (3 proteins, 3 organisms):
- Drosophila melanogaster (Fruit fly): rasp, Protein-cysteine N-palmitoyltransferase Rasp (Q9VZU2; physiological direction left-to-right; experimental; PMID:11486055)
- Homo sapiens (Human): HHAT, Protein-cysteine N-palmitoyltransferase HHAT (Q5VTY9; physiological direction left-to-right; experimental; PMID:18534984, PMID:24784881, PMID:31875564, PMID:34112694, PMID:34890564)
- Mus musculus (Mouse): Hhat, Protein-cysteine N-palmitoyltransferase HHAT (Q8BMT9; physiological direction left-to-right; experimental; PMID:15075292)

Literature: PMID:18534984, PMID:20585641, PMID:22391306
